MNXR189906: Uridine kinase (ITP:Uridine)

Reaction: uridine + ITP = IDP + UMP + H(+)
Mass and charge balanced.
EC numbers: 2.7.1.48 (uridine/cytidine kinase)

The same reaction in each source database:
- BiGG URIK3 (Uridine kinase (ITP:Uridine)): H+ + IDP C10H11N4O11P2 + UMP C9H11N2O9P = ITP C10H11N4O14P3 + Uridine
- BiGG URIK3_1 (Uridine kinase (ITP:Uridine)): IDP C10H11N4O11P2 + UMP C9H11N2O9P = ITP C10H11N4O14P3 + Uridine
- ModelSEED rxn00715 (ITP:uridine 5'-phosphotransferase; R00970; uridine kinase (ITP:Uridine)): ITP + Uridine = H+ + IDP + UMP
- VMH URIK3: ITP(3-) + Uridine => h + IDP(3-) + UMP
